Deleted entry
EC 3.4.21.18
Class: Hydrolases > Acting on peptide bonds (peptidases) > Serine endopeptidases

Comment
- Deleted entry: Tenebrio alpha-proteinase

History
- EC 3.4.21.18 created 1972 [EC 3.4.99.24 created 1972, incorporated 1978], deleted 1992
